Module: Semi-phosphorylative Entner-Doudoroff pathway, gluconate => glycerate-3P
KEGG module M00308
Class: Pathway modules > Carbohydrate metabolism > Central carbohydrate metabolism

Reaction steps
(1) D-Gluconic acid => 2-Dehydro-3-deoxy-D-gluconate. D-Gluconic acid <=> 2-Dehydro-3-deoxy-D-gluconate + H2O (R01538, EC 4.2.1.140, 4.2.1.39); catalysed by gluconate/galactonate dehydratase (gnaD, K05308).
(2) 2-Dehydro-3-deoxy-D-gluconate => 2-Dehydro-3-deoxy-6-phospho-D-gluconate. ATP + 2-Dehydro-3-deoxy-D-gluconate <=> ADP + 2-Dehydro-3-deoxy-6-phospho-D-gluconate (R01541, EC 2.7.1.178, 2.7.1.45); catalysed by 2-dehydro-3-deoxygluconokinase (kdgK, K00874), 2-dehydro-3-deoxyglucono/galactono-kinase (kdgK1_2, K28886). Genes: E. coli kdgK.
(3) 2-Dehydro-3-deoxy-6-phospho-D-gluconate => D-Glyceraldehyde 3-phosphate + Pyruvate. 2-Dehydro-3-deoxy-6-phospho-D-gluconate <=> D-Glyceraldehyde 3-phosphate + Pyruvate (R05605, EC 4.1.2.14, 4.1.2.55); catalysed by 2-dehydro-3-deoxyphosphogluconate aldolase / (4S)-4-hydroxy-2-oxoglutarate aldolase (eda, K01625), 2-dehydro-3-deoxy-phosphogluconate/2-dehydro-3-deoxy-6-phosphogalactonate aldolase (kdgA, K28887). Genes: E. coli eda.
(4) D-Glyceraldehyde 3-phosphate => 3-Phospho-D-glyceroyl phosphate. D-Glyceraldehyde 3-phosphate + Orthophosphate + NAD+ <=> 3-Phospho-D-glyceroyl phosphate + NADH + H+ (R01061, EC 1.2.1.12, 1.2.1.59); catalysed by glyceraldehyde 3-phosphate dehydrogenase (phosphorylating) (GAPDH, gapA, K00134), glyceraldehyde-3-phosphate dehydrogenase (NAD(P)+) (phosphorylating) (gap2, gapB, K00150). Genes: human GAPDH; budding yeast TDH3, TDH1, TDH2; Arabidopsis GAPC2, GAPCP-2, GAPCP-1, GAPC1; E. coli gapA. Alternatively: D-Glyceraldehyde 3-phosphate + Orthophosphate + NADP+ <=> 3-Phospho-D-glyceroyl phosphate + NADPH + H+ (R01063, EC 1.2.1.13, 1.2.1.59); catalysed by glyceraldehyde-3-phosphate dehydrogenase (NAD(P)+) (phosphorylating) (gap2, gapB, K00150).
(5) 3-Phospho-D-glyceroyl phosphate => 3-Phospho-D-glycerate. ATP + 3-Phospho-D-glycerate <=> ADP + 3-Phospho-D-glyceroyl phosphate (R01512, EC 2.7.2.3); catalysed by phosphoglycerate kinase (PGK, pgk, K00927). Genes: human PGK1, PGK2; budding yeast PGK1; Arabidopsis AT1G56190, PGK, PGK1; E. coli pgk.

Required orthologs, block by block
(1) gluconate/galactonate dehydratase (gnaD, K05308)
(2) 2-dehydro-3-deoxygluconokinase (kdgK, K00874) or 2-dehydro-3-deoxyglucono/galactono-kinase (kdgK1_2, K28886)
(3) 2-dehydro-3-deoxyphosphogluconate aldolase / (4S)-4-hydroxy-2-oxoglutarate aldolase (eda, K01625) or 2-dehydro-3-deoxy-phosphogluconate/2-dehydro-3-deoxy-6-phosphogalactonate aldolase (kdgA, K28887)
(4) glyceraldehyde-3-phosphate dehydrogenase (NAD(P)+) (phosphorylating) (gap2, gapB, K00150) or glyceraldehyde 3-phosphate dehydrogenase (phosphorylating) (GAPDH, gapA, K00134)
(5) phosphoglycerate kinase (PGK, pgk, K00927)

Logical definition
K05308 (K00874,K28886) (K01625,K28887) (K00150,K00134) K00927

Pathways
  Pentose phosphate pathway (map00030)
  Metabolic pathways (map01100)
  Microbial metabolism in diverse environments (map01120)
  Carbon metabolism (map01200)

Comment
  Organism group: euryarchaeota

References
  Johnsen U et al. Different glycolytic pathways for glucose and fructose in the halophilic archaeon Halococcus saccharolyticus. Arch Microbiol 175:52-61 (2001) doi:10.1007/s002030000237
